EC 3.7.1.25: 2-hydroxy-6-oxohepta-2,4-dienoate hydrolase

Other names: 2-hydroxy-5-methylmuconate semialdehyde hydrolase
Class: Hydrolases (EC 3.-.-.-) > Acting on carbon-carbon bonds (EC 3.7.-.-) > In ketonic substances (EC 3.7.1.-)
Reaction catalysed:
- (2Z,4E)-2-hydroxy-6-oxohepta-2,4-dienoate + H2O = (2Z)-2-hydroxypenta-2,4-dienoate + acetate + H(+)
Rhea reactions: (2Z,4E)-2-hydroxy-6-oxohepta-2,4-dienoate + H2O = (2Z)-2-hydroxypenta-2,4-dienoate + acetate + H(+) (RHEA:59220)
Comments:
- A bacterial enzyme that participates in the degradation of toluene and 2-nitrotoluene.
Pathways recorded on its proteins:
- Xenobiotic degradation; toluene degradation (1)

Swiss-Prot proteins (1 in 1 organisms):
- Pseudomonas putida (strain ATCC 700007 / DSM 6899 / JCM 31910 / BCRC 17059 / LMG 24140 / F1): todF (P23133)
